Organism: Homo sapiens
Category: Metabolite Pathway / Metabolic

## Proteins
Solute carrier organic anion transporter family member 1B1 (SLCO1B1, Q9Y6L6)

## Compounds and other labels in the diagram
Disulfiram; Liver

## Description
Disulfiram is a drug that is not metabolized by the human body as determined by current research and biotransformer analysis. Disulfiram passes through the liver and is then excreted from the body mainly through the kidney.

## References
PMID 29126136, PMID 10358072, PMID 10601278, PMID 10644574

Pathway: Disulfiram Drug Metabolism (SMP0130686)